NEK3 (Homo sapiens): relations recorded in Comparative Toxicogenomics Database

NEK3 is affected by (-)-epigallocatechin 3-gallate [PMID 22079256]; 2,3,7,8-tetrachlorodibenzodioxine [PMID 20106945, 21632981]; FR900359 [PMID 37730182]; acrolein [PMID 32845096]; aflatoxin B1 [PMID 27153756]; aristolochic acid A [PMID 33212167]; atrazine [PMID 18585445]; cadmium atom [PMID 31738976]; cadmium sulfate [PMID 12064557]; caffeine [PMID 35688186]; chromium(6+) [PMID 30690063]; copper(II) sulfate [PMID 19549813]; cyclosporin A [PMID 20106945, 27989131]; doxorubicin [PMID 29803840]; formaldehyde [PMID 27664576]; ozone [PMID 32845096]; paracetamol [PMID 21420995, 22230336, 33387578]; potassium chromate [PMID 22079256, 22714537]; succimer [PMID 26378955]; valproic acid [PMID 17292431, 23179753, 25979313].